1,2-dihydrophthalic acid:NAD+ oxidoreductase
KEGG reaction R07703

Equation
1,2-Dihydrophthalic acid + NAD+ <=> Phthalate + NADH + H+

Compounds
- NAD+ (C00003, C21H28N7O14P2)
- NADH (C00004, C21H29N7O14P2)
- H+ (C00080, H)
- Phthalate (C01606, C8H6O4)
- 1,2-Dihydrophthalic acid (C16215, C8H8O4)

Substrate-product pairs
- NAD+ / NADH (RC00001)
- Phthalate / 1,2-Dihydrophthalic acid (RC01883)

Pathways
- Polycyclic aromatic hydrocarbon degradation (map00624)
- Microbial metabolism in diverse environments (map01120)

Enzymes
- cis-1,2-dihydrobenzene-1,2-diol dehydrogenase (EC 1.3.1.19)

Orthologs
- cis-1,2-dihydrobenzene-1,2-diol/chlorobenzene dihydrodiol dehydrogenase (todD, tcbB, K16269)
